# ScrR regulon

Organism: Erwinia amylovora ATCC 49946
Source: RegPrecise 3
Regulator type: Transcription factor
Regulation mode: repressor
Size: 5 genes in 2 operons
Method: comparative genomics reconstruction; positions are relative to the first gene's start codon

Regulated operons:
Operon scrK
  Site: AGGCTAAACCCGTTTAGCTT at -51 (score 5.7)
  scrK (EAM_1598): Fructokinase (EC 2.7.1.4)
Operon scrY-scrA-scrB-scrR
  Site: CTGTCGAACCGGTTTAGCAT at -52 (score 5.2)
  scrY (EAM_1597): Putative sucrose porin
  scrA (EAM_1596): PTS system sucrose-specific EIIBC component, EC=2.7.1.69
  scrB (EAM_1595): Sucrose-6-phosphate hydrolase (sucrase) EC=3.2.1.26
  scrR (EAM_1594): Sucrose operon repressor ScrR, LacI family

Biological process: Sucrose utilization
Effector: Sucrose-6-phosphate
Regulator family: LacI
Regulator locus tag: EAM_1594
Regulog: ScrR - Enterobacteriales
